His_leader regulon
Vibrio fischeri ES114, RegPrecise 3

Biological process: Histidine biosynthesis
Regulator family: RF00514
Regulog: His_leader - Vibrionales
Regulator type: RNA regulatory element
Size: 8 genes in 1 operons
Method: comparative genomics reconstruction; positions are relative to the first gene's start codon

Regulated operons:
Operon hisG-hisD-hisC-hisB-hisH-hisA-hisF-hisI
  Element: CATCACCACCATCAT... at -244 (score 78.2)
  hisG (VF_1012): ATP phosphoribosyltransferase (EC 2.4.2.17)
  hisD (VF_1013): Histidinol dehydrogenase (EC 1.1.1.23)
  hisC (VF_1014): Histidinol-phosphate aminotransferase (EC 2.6.1.9)
  hisB (VF_1015): Histidinol-phosphatase (EC 3.1.3.15) / Imidazoleglycerol-phosphate dehydratase (EC 4.2.1.19)
  hisH (VF_1016): Imidazole glycerol phosphate synthase amidotransferase subunit (EC 2.4.2.-)
  hisA (VF_1017): Phosphoribosylformimino-5-aminoimidazole carboxamide ribotide isomerase (EC 5.3.1.16)
  hisF (VF_1018): Imidazole glycerol phosphate synthase cyclase subunit (EC 4.1.3.-)
  hisI (VF_1019): Phosphoribosyl-AMP cyclohydrolase (EC 3.5.4.19) / Phosphoribosyl-ATP pyrophosphatase (EC 3.6.1.31)
